A compound

## Properties
* Formula: C24H23N5O4
* Exact mass: 445.1750
* Mol weight: 445.47

## Reactions
* Fumiquinazoline F-indoline-2',3'-diol + L-Alanine + ATP <=> this compound + AMP + Diphosphate + H2O (R12419, EC 6.3.2.-)
* this compound + Oxygen <=> Fumiquinazoline C + Hydrogen peroxide (R12420, EC 1.5.3.-)

## Pathways
* Biosynthesis of various other secondary metabolites (map00997)
* Metabolic pathways (map01100)
* Biosynthesis of secondary metabolites (map01110)

## Modules
* Fumiquinazoline biosynthesis, tryptophan + alanine + anthranilate => fumiquinazoline (M00901)

The compound described above: Fumiquinazoline A
KEGG compound C22147

## Cross-references
* PubChem: 405226338
